Slc10a1 (MGI:MGI:97379)
GO-CAM causal activity model. Organism: Mus musculus.

Other statements:
- Slc10a1 (located in membrane) [direct assay: PMID 11279518]